MNXR101110: Alpha-Linolenic acid exchange

Reaction: (9Z,12Z,15Z)-octadecatrienoate (MNXM1108303) [side 1] = (9Z,12Z,15Z)-octadecatrienoate (MNXM1108303) [side 2]
Mass and charge balanced. Transport between compartments.
Compounds:
- (9Z,12Z,15Z)-octadecatrienoate (MNXM1108303; chebi:32387), C18H29O2, charge -1, SMILES CC/C=C\C/C=C\C/C=C\CCCCCCCC(=O)[O-]

The same reaction in each source database:
- BiGG EX_lnlnca_e (Alpha-Linolenic acid exchange): Alpha-Linolenic acid, C18:3, n-3 [model boundary] = Alpha-Linolenic acid, C18:3, n-3 [extracellular]
- BiGG LNLNCAt (Fatty acid transport via diffusion): Alpha-Linolenic acid, C18:3, n-3 [cytosol] = Alpha-Linolenic acid, C18:3, n-3 [extracellular]
- BiGG r1364 (Vesicular transport): Alpha-Linolenic acid, C18:3, n-3 [endoplasmic reticulum] = Alpha-Linolenic acid, C18:3, n-3 [lysosome]
- BiGG r1365 (Vesicular transport): Alpha-Linolenic acid, C18:3, n-3 [lysosome] = Alpha-Linolenic acid, C18:3, n-3 [cytosol]
- ModelSEED rxn39015 (TRANS-RXNAVI-26408.ce.brachyexp.LINOLENIC_ACID_LINOLENIC_ACID): Linolenate [outside] = Linolenate [inside]
- VMH LNLNCAt: alpha-linolenate [extracellular] => alpha-linolenate [cytosol]
- VMH r1364: alpha-linolenate [lysosome] => alpha-linolenate [endoplasmic reticulum]
- VMH r1365: alpha-linolenate [cytosol] => alpha-linolenate [lysosome]
